Members of one enzyme class:

- lysolecithin acylmutase. a 1-acyl-sn-glycero-3-phosphocholine = a 2-acyl-sn-glycero-3-phosphocholine
- Transferred entry: 5.4.99.61 (precorrin-8X methylmutase)
- 2-methylfumaryl-CoA isomerase. 2-methylfumaryl-CoA = 3-methylfumaryl-CoA
- D-galactarolactone isomerase. D-galactaro-1,5-lactone = D-galactaro-1,4-lactone

These make up enzyme class EC 5.4.1.-: Isomerases > Intramolecular transferases > Transferring acyl groups.
